One subsystem of Published model iCR744, a genome-scale metabolic model of an organism that the file does not name: 45 reactions and 21 genes.
The model file names no subsystems; reactions are grouped by the subsystem or pathway that their identifiers have in BiGG, VMH, KEGG or MetaCyc, so a group may be only a fragment of its pathway.

reaction | equation | compartment | EC | gene rule | PMID
Cytosine deaminase | csn + h2o + h → nh4 + ura | cytoplasm | 3.5.4.1 | Rfer_2286 | -
purine-nucleoside phosphatase (deoxyuridine) | duri + pi ⇌ 2dr1p + ura | cytoplasm | 2.4.2.1, 2.4.2.2, 2.4.2.3 | Rfer_2241 | -
thymidine phosphorylase | pi + thymd ⇌ 2dr1p + thym | cytoplasm | 2.4.2.2, 2.4.2.4 | Rfer_2241 | -
uracil phosphoribosyltransferase | prpp + ura → ppi + ump | cytoplasm | 2.4.2.9 | Rfer_2073 | -
UMP kinase | atp + ump ⇌ adp + udp | cytoplasm | 2.7.4.14, 2.7.4.22, 2.7.4.4 | Rfer_1567 | -
Adenosine deaminase | adn + h2o + h → ins + nh4 | cytoplasm | 3.5.4.4 | Rfer_3297 | -
adenylate kinase | amp + atp ⇌ 2 adp | cytoplasm | 2.7.4.3 | Rfer_3158 | -
guanylate kinase (aMP:gTP) | amp + gtp ⇌ adp + gdp | cytoplasm | 2.7.4.10, 2.7.4.4 | Rfer_3158 | -
adentylate kinase (ITP) | amp + itp ⇌ adp + idp | cytoplasm | - | Rfer_3158 | -
adenosine kinase | adn + atp → adp + amp + h | cytoplasm | 2.7.1.20, 2.7.1.74 | Rfer_3158 | -
AMP nucleosidase | amp + h2o → ade + r5p | cytoplasm | 3.2.2.4 | Rfer_3569 | -
adenine deaminase | ade + h2o + h → hxan + nh4 | cytoplasm | 3.5.4.2 | Rfer_3297 | -
adenine phosphoribosyltransferase | ade + prpp → amp + ppi | cytoplasm | 2.4.2.7, 2.4.2.8 | Rfer_4239 | -
bis(5'-nucleosyl)-tetraphosphatase | ap4a + h2o → 2 adp + 2 h | cytoplasm | 3.6.1.41 | Rfer_3027 | -
Ap5A hydrolase | ap5a + h2o → adp + atp + 2 h | cytoplasm | 3.6.1.61 | Rfer_3027 | -
cytidylate kinase (CMP) | atp + cmp ⇌ adp + cdp | cytoplasm | 2.7.4.14, 2.7.4.25 | Rfer_1567 | -
nucleoside-diphosphate kinase (ATP:CDP) | atp + cdp ⇌ adp + ctp | cytoplasm | 2.7.4.6 | Rfer_2311 | -
ribonucleoside-triphosphate reductase (CTP) | ctp + trdrd → dctp + h2o + trdox | cytoplasm | 1.17.4.2 | Rfer_0368 | -
dCTP deaminase | dctp + h2o + h → dutp + nh4 | cytoplasm | 3.5.4.13 | Rfer_3293 | -
dUTP diphosphatase | dutp + h2o → dump + h + ppi | cytoplasm | 3.6.1.-, 3.6.1.23, 3.6.1.9 | Rfer_2646 | -
thymidylate synthase | dump + mlthf → dhf + dtmp | cytoplasm | 2.1.1.45 | Rfer_2986 | -
dTMP kinase | atp + dtmp ⇌ adp + dtdp | cytoplasm | 2.7.4.12, 2.7.4.13, 2.7.4.9 | Rfer_2255 | -
nucleoside-diphosphate kinase (ATP:dTDP) | atp + dtdp ⇌ adp + dttp | cytoplasm | 2.7.4.6 | Rfer_2311 | -
nucleoside-diphosphate kinase (ATP:dUDP) | atp + dudp ⇌ adp + dutp | cytoplasm | 2.7.4.6 | Rfer_2311 | -
nucleoside-diphosphate kinase (ATP:dCDP) | atp + dcdp ⇌ adp + dctp | cytoplasm | 2.7.4.6 | Rfer_2311 | -
ribonucleoside-diphosphate reductase (CDP) | cdp + trdrd → dcdp + h2o + trdox | cytoplasm | 1.17.4.1 | Rfer_3348 and Rfer_3347 | -
cytidylate kinase (dCMP) | atp + dcmp ⇌ adp + dcdp | cytoplasm | 2.7.4.13, 2.7.4.14, 2.7.4.25 | Rfer_1567 | -
Deoxyadenosine deaminase | dad-2 + h2o + h → din + nh4 | cytoplasm | 3.5.4.4 | Rfer_3297 | -
deoxyadenylate kinase | atp + damp ⇌ adp + dadp | cytoplasm | 2.7.4.11, 2.7.4.13, 2.7.4.3 | Rfer_3158 | -
nucleoside-diphosphate kinase (ATP:dADP) | atp + dadp ⇌ adp + datp | cytoplasm | 2.7.4.6 | Rfer_2311 | -
deoxyguanylate kinase (dGMP:ATP) | atp + dgmp ⇌ adp + dgdp | cytoplasm | 2.7.4.12, 2.7.4.13, 2.7.4.8 | Rfer_3147 | -
nucleoside-diphosphate kinase (ATP:dGDP) | atp + dgdp ⇌ adp + dgtp | cytoplasm | 2.7.4.6 | Rfer_2311 | -
deoxyuridine kinase (ATP:Deoxyuridine) | atp + duri → adp + dump + h | cytoplasm | 2.7.1.145, 2.7.1.21 | Rfer_4385 | -
guanylate kinase (GMP:ATP) | atp + gmp ⇌ adp + gdp | cytoplasm | 2.7.4.8 | Rfer_3147 | -
Gp4G hydrolase | gp4g + h2o → 2 gdp + 2 h | cytoplasm | - | Rfer_3027 | -
guanine deaminase | gua + h2o + h → nh4 + xan | cytoplasm | 3.5.4.3 | Rfer_3295 | -
nucleoside-diphosphate kinase (ATP:GDP) | atp + gdp ⇌ adp + gtp | cytoplasm | 2.7.4.6 | Rfer_2311 | -
nucleoside-diphosphate kinase (ATP:UDP) | atp + udp ⇌ adp + utp | cytoplasm | 2.7.4.6 | Rfer_2311 | -
ribonucleoside-triphosphate reductase (UTP) | trdrd + utp → dutp + h2o + trdox | cytoplasm | 1.17.4.2 | Rfer_0368 | -
ribonucleoside-diphosphate reductase (ADP) | adp + trdrd → dadp + h2o + trdox | cytoplasm | 1.17.4.1 | (Rfer_2197 and Rfer_3348) or (Rfer_3348 and Rfer_3347) | -
ribonucleoside-diphosphate reductase (GDP) | gdp + trdrd → dgdp + h2o + trdox | cytoplasm | 1.17.4.1 | Rfer_3348 and Rfer_3347 | -
ribonucleoside-diphosphate reductase (UDP) | trdrd + udp → dudp + h2o + trdox | cytoplasm | 1.17.4.1 | Rfer_3348 and Rfer_3347 | -
ribonucleoside-triphosphate reductase (ATP) | atp + trdrd → datp + h2o + trdox | cytoplasm | 1.17.4.2 | Rfer_0368 | -
ribonucleoside-triphosphate reductase (GTP) | gtp + trdrd → dgtp + h2o + trdox | cytoplasm | 1.17.4.2 | Rfer_0368 | -
thymidine kinase (ATP:thymidine) | atp + thymd → adp + dtmp + h | cytoplasm | 2.7.1.145, 2.7.1.21 | Rfer_4385 or Rfer_2255 | -

Subsystem: Nucleotide Salvage Pathway